NELL2 (NEL-like 2 (chicken))
Signalling relations curated in SPIKE. Organism: Homo sapiens.

- Upstream: HNF4A regulates (effect not stated) NELL2 by transcription regulation [Grigo 2008, PMID 18163890]
- Interacts with: GFI1B (IP) [PMID 16713569]; ATN1 (IP) [PMID 16713569]